L-threonine biosynthesis in Nostoc sp. (strain PCC 7120 / SAG 25.82 / UTEX 2576)

Class: Amino-acid biosynthesis

Sub-pathway: L-threonine from L-aspartate
Step 4 of 5: Homoserine kinase, gene thrB (alr0346), UniProt Q8YZV9, EC 2.7.1.39
  L-homoserine + ATP = O-phospho-L-homoserine + ADP + H(+) [RHEA:13985]
  Location: Cytoplasm
